Reaction: (3R)-3-hydroxy-L-aspartate (MNXM2445) = glycine (MNXM29) + glyoxylate (MNXM69)
Mass and charge balanced.
Compounds:
- (3R)-3-hydroxy-L-aspartate (MNXM2445; chebi:58196), C4H6NO5, charge -1, SMILES [NH3+][C@H](C(=O)[O-])[C@@H](O)C(=O)[O-]
- glycine (MNXM29; chebi:57305), C2H5NO2, charge 0, SMILES [NH3+]CC(=O)[O-]
- glyoxylate (MNXM69; chebi:36655), C2HO3, charge -1, SMILES O=CC(=O)[O-]

The same reaction in each source database:
- KEGG: erythro-3-Hydroxy-Ls-aspartate <=> Glycine + Glyoxylate
- MetaCyc: (3R)-3-hydroxy-L-aspartate <= glycine + glyoxylate
- Rhea: (3R)-3-hydroxy-L-aspartate = glyoxylate + glycine
- ModelSEED: erythro-3-Hydroxy-L-aspartate = Glycine + Glyoxalate

Names: erythro-3-hydroxy-Ls-aspartate glyoxylate-lyase (glycine-forming); L-erythro-3-hydroxy-aspartate glyoxylate-lyase (glycine-forming); L-erythro-3-hydroxyaspartate aldolase; L-erythro-beta-hydroxyaspartate aldolase; L-erythro-beta-hydroxyaspartate glycine-lyase; R00478; erythro-3-Hydroxy-L-aspartate glyoxylate-lyase; erythro-3-hydroxy-Ls-aspartate glyoxylate-lyase
EC numbers: 4.1.3.14 (L-erythro-3-hydroxyaspartate aldolase)
Source identifiers: KEGG R00478, MetaCyc RXN-11769, Rhea 14377, ModelSEED rxn00335
MetaNetX MNXR106550
